A KEGG ortholog group

[Functional classification]
KEGG Orthology (KO) > Not Included in Pathway or Brite > Poorly characterized > Function unknown

This ortholog is uncharacterized protein.
KEGG ortholog K05952

[Genes in model organisms]
Pseudomonas aeruginosa PAO1: PA2992

[Cross-references]
COG: COG2991
